Regulog: BirA - Bacillales
Species: Bacillales
Database: RegPrecise 3
Biological process: Biotin biosynthesis
Effector: Biotin
Regulator family: BirA
Regulator type: Transcription factor
Regulation mode: repressor
Genomes: Bacillus clausii KSM-K16 (3 genes); Oceanobacillus iheyensis HTE831 (2 genes); Bacillus subtilis subsp. subtilis str. 168 (10 genes); Bacillus cereus ATCC 14579 (10 genes); Geobacillus kaustophilus HTA426 (7 genes); Bacillus halodurans C-125 (7 genes); Bacillus licheniformis DSM 13 (7 genes); Bacillus pumilus SAFR-032 (5 genes); Paenibacillus sp. JDR-2 (7 genes); Bacillus amyloliquefaciens FZB42 (10 genes); Anoxybacillus flavithermus WK1 (7 genes)
Most common sites: TTGTTAAC-(15)-GTTGACAA, ATGTTAAC-(15)-GTTAACAT, ATGTAAAC-(15)-GTTGACAA, TTGTAAAC-(15)-GTTGACAA, ATGTAAAC-(15)-GTTTACAA, ATGTTAAC-(15)-GTTGACAT

Regulated gene orthologs, most conserved first:
- bioY1 (Substrate-specific component BioY of biotin ECF transporter): 9 of 11 genomes (OB2346, BSU32030, BC4917, GK2944, BH3358, BLi03385, BPUM_2863, RBAM_029080, Aflv_2398)
- bioB (Biotin synthase (EC 2.8.1.6)): 9 of 11 genomes (BSU30200, BC4114, GK1570, BH1748, BLi00770, BPUM_2779, Pjdr2_1463, RBAM_018250, Aflv_1376)
- bioA (Adenosylmethionine-8-amino-7-oxononanoate aminotransferase (EC 2.6.1.62)): 8 of 11 genomes (BSU30230, BC4119, GK3016, BH0782, BLi00767, Pjdr2_1461, RBAM_018280, Aflv_1071)
- bioF (8-amino-7-oxononanoate synthase (EC 2.3.1.47)): 8 of 11 genomes (BSU30220, BC4117, GK2128, BH3907, BLi00768, Pjdr2_1464, RBAM_018270, Aflv_1163)
- bioD (Dethiobiotin synthetase (EC 6.3.3.3)): 8 of 11 genomes (BSU30210, BC4118, GK3017, BH0783, BLi00769, Pjdr2_1462, RBAM_018260, Aflv_1070)
- bioY2 (Substrate-specific component BioY of biotin ECF transporter): 7 of 11 genomes (ABC2607, OB1717, BSU10370, BC3629, BPUM_2376, Pjdr2_3366, RBAM_010550)
- yhfT (Long-chain-fatty-acid--CoA ligase (EC 6.2.1.3)): 5 of 11 genomes (ABC0344, BSU10360, BC3628, BPUM_2375, RBAM_010540)
- yhfS (Acetyl-CoA acetyltransferase (EC 2.3.1.9)): 5 of 11 genomes (ABC0345, BSU10350, BC3627, BPUM_2374, RBAM_010530)
- bioH (Biotin synthesis protein bioH): 5 of 11 genomes (BC4116, GK3098, BH3908, Pjdr2_1465, Aflv_1164)
- bioC (SAM-dependent methyltransferase): 4 of 11 genomes (BC4115, BH3909, Pjdr2_1466, Aflv_1165)
- bioW (Pimeloyl-CoA synthase (EC 6.2.1.14)): 3 of 11 genomes (BSU30240, BLi00766, RBAM_018290)
- bioI (Biotin biosynthesis protein BioI of cytochrome P450 family, pimeloyl-ACP producing): 3 of 11 genomes (BSU30190, BLi00771, RBAM_018240)
- bioY (Substrate-specific component BioY of biotin ECF transporter): 1 of 11 genomes (GK3018)
